NFE2L2 (Homo sapiens): relations recorded in Comparative Toxicogenomics Database (part 1 of 2)
Gene-to-gene relations here were derived automatically, often by joining two papers through a shared chemical. They need not mean that one gene acts on the other.

NFE2L2 catalyses a step that precedes the step catalysed by CYP1A1 [PMID 15885895, 31746589]; CYP1A2 [PMID 15885895, 31746589]; GSTA1 [PMID 8886613, 9084911, 11287661, 15946636, 19608619, 20124447 and 5 more]; GSTA2 [PMID 9084911, 9877184, 11287661, 15946636, 19608619, 20124447 and 5 more]; GSTA4 [PMID 11287661, 14727915, 19608619, 20124447, 22546375, 24211276 and 3 more]; GSTM1 [PMID 6095330, 7826396, 8886613, 9084911, 9545290, 10973735 and 8 more]; GSTM2 [PMID 8924604, 10858281, 11287661, 19608619, 20124447, 22546375 and 4 more]; GSTM3 [PMID 9545290, 11287661, 19608619, 20124447, 22546375, 24211276 and 3 more]; GSTP1 [PMID 7826396, 8886613, 9877184, 11287661, 19608619, 20124447 and 5 more]; GSTT1 [PMID 11287661, 14727918, 19608619, 20124447, 22546375, 24211276 and 3 more]; GSTZ1 [PMID 1846734, 11287661, 19608619, 20124447, 22546375, 24211276 and 3 more]; IL1B [PMID 21327864, 21753779, 22192953, 22546375, 23954465, 23994065 and 1 more]; MPO [PMID 11287661, 15885895, 19608619, 20124447, 22546375, 24211276 and 4 more].
NFE2L2 changes the state of ABCC1 [PMID 11287661, 15579473, 19608619, 20124447, 22546375, 24211276 and 3 more]; AKR1B1 [PMID 11287661, 11306073, 19608619, 20124447, 22546375, 24211276 and 3 more]; ALB [PMID 11287661, 18393300, 19608619, 20124447, 21843634, 22546375 and 6 more]; AS3MT [PMID 11287661, 19608619, 20124447, 22546375, 22955273, 24211276 and 4 more]; ATF4 [PMID 11287661, 19608619, 20124447, 22546375, 24211276, 24515801 and 3 more]; ATP5PF [PMID 15949477, 21327864, 21753779, 22192953, 22546375, 23954465 and 2 more]; BCL2 [PMID 17136320, 21327864, 21753779, 22192953, 22546375, 23954465 and 2 more]; BID [PMID 11287661, 16219905, 19464277, 19608619, 20124447, 21327864 and 11 more]; CASP1 [PMID 30835941, 36858639]; CASP3 [PMID 11287661, 12140745, 17157164, 18594523, 19464277, 19608619 and 23 more]; CASP7 [PMID 11287661, 19608619, 20124447, 22546375, 24211276, 24515801 and 3 more]; CASP8 [PMID 11287661, 17121904, 19608619, 20124447, 21843634, 22546375 and 6 more]; CASP9 [PMID 17121904, 21843634, 28790194]; CCL2 [PMID 10919993, 11287661, 19608619, 20124447, 22546375, 24211276 and 3 more]; CCL5 [PMID 10919993, 11287661, 19608619, 20124447, 22546375, 24211276 and 3 more]; CDC25C [PMID 22546375]; CDK1 [PMID 22546375]; CXCL8 [PMID 10919993, 11287661, 19608619, 19879285, 20124447, 20457211 and 7 more]; CYP3A4 [PMID 11287661, 18206979, 19608619, 20124447, 22546375, 24211276 and 3 more]; GAPDH [PMID 11287661, 19608619, 20124447, 21827172, 22546375, 24211276 and 3 more]; GSDMD [PMID 36858639]; GSTA1 [PMID 11287661, 12147362, 19608619, 20124447, 22546375, 24211276 and 3 more]; GSTA3 [PMID 11287661, 15454730, 15595823, 19608619, 20124447, 22546375 and 4 more]; GSTM1 [PMID 11287661, 19608619, 20124447, 22085405, 22546375, 24211276 and 3 more]; GSTZ1 [PMID 9396740, 11287661, 11327815, 12852784, 15173170, 19608619 and 6 more].
NFE2L2 changes the state of HMGB1 [PMID 30853489]; HMOX1 [PMID 31216030]; HRAS [PMID 9345283, 11287661, 19608619, 20124447, 22546375, 24211276 and 3 more]; HSP90AA1 [PMID 21843634, 22895790, 28790194]; HSP90AB1 [PMID 21843634, 22895790, 28790194]; IFNG [PMID 11287661, 17079650, 18214930, 19608619, 20124447, 22546375 and 4 more]; IL10 [PMID 11287661, 18214930, 19608619, 20124447, 22546375, 24211276 and 3 more]; IL12A [PMID 25680285]; IL12B [PMID 25680285]; IL13 [PMID 11287661, 17079650, 18214930, 19608619, 20124447, 22546375 and 4 more]; IL2 [PMID 21327864, 21753779, 22192953, 22429591, 22546375, 23954465 and 2 more]; IL4 [PMID 11287661, 18214930, 19608619, 20124447, 22546375, 24211276 and 3 more]; IL6 [PMID 11287661, 17079650, 19608619, 20124447, 22546375, 24211276 and 3 more]; MAP1LC3B [PMID 32111854]; MMP2 [PMID 11287661, 11929863, 15147517, 17561096, 19608619, 20124447 and 14 more]; MMP9 [PMID 11287661, 15147517, 17015178, 19608619, 20124447, 22546375 and 4 more]; NFKB1 [PMID 11287661, 17640567, 19608619, 20124447, 22546375, 24211276 and 3 more]; PARP1 [PMID 11287661, 14660655, 16112521, 19608619, 20124447, 21327864 and 18 more]; PLAT [PMID 33451022]; PRNP [PMID 19697239, 21327864, 21753779, 22192953, 22546375, 23954465 and 2 more]; PTK2 [PMID 11287661, 12140745, 14660655, 15993848, 16124896, 17640567 and 27 more]; RELA [PMID 11287661, 17640567, 19608619, 20116392, 20124447, 22546375 and 4 more]; SIRT1 [PMID 11287661, 19608619, 20124447, 22546375, 24211276, 27633142 and 2 more]; SIRT6 [PMID 31216030]; SMAD3 [PMID 27151496, 32097614].
NFE2L2 changes the state of SOD1 [PMID 11287661, 19608619, 20124447, 22546375, 24211276, 27633142 and 3 more]; TNF [PMID 11287661, 17079650, 19608619, 20124447, 22546375, 24211276 and 3 more]; TP53 [PMID 11287661, 12807757, 17136320, 19608619, 20124447, 21327864 and 11 more].
NFE2L2 controls consumption of 3-Nitrobenzanthrone [PMID 31746589]; chelidonine [PMID 11287661, 19608619, 20124447, 22546375, 24211276, 27633142 and 2 more]; chlorzoxazone [PMID 26599973]; ethanol [PMID 11287661, 19608619, 20124447, 21327864, 21753779, 22192953 and 8 more]; fluoroethene [PMID 9073601].
NFE2L2 controls expression of ABCC2 [PMID 27180241]; ACTA2 [PMID 27477297, 30317545, 32097614]; AKR1B10 [PMID 21277289]; AKR1C1 [PMID 22036727, 26275128, 31518892]; AKR1C2 [PMID 26244607]; ALDH2 [PMID 35227738]; APLP1 [PMID 23023193]; AR [PMID 35227738]; ATG5 [PMID 32111854]; ATG7 [PMID 37257343]; BAX [PMID 25896339, 26498409, 33261869, 36058301]; BCL2 [PMID 8758925, 10542244, 12070310, 12086670, 12789290, 15920759 and 12 more]; BECN1 [PMID 37257343]; CASC9 [PMID 35913601]; CASP1 [PMID 30835941]; CASP3 [PMID 22736252, 23994065]; CASP9 [PMID 22736252]; CAT [PMID 23994065, 36058301]; CAV1 [PMID 23023193]; CBR3 [PMID 20806931]; CCNE1 [PMID 33261869]; CD86 [PMID 16890772]; CDH1 [PMID 32097614, 35124418]; CDK2 [PMID 33261869]; CDKN1A [PMID 22546375, 29486183, 36990132].
NFE2L2 controls expression of CES1 [PMID 19715681]; CLSPN [PMID 23023193]; COL1A1 [PMID 27477297]; COX4I1 [PMID 24041027]; CTNNB1 [PMID 27477297]; CXCL8 [PMID 21753779]; CYCS [PMID 22736252]; CYP1A1 [PMID 21843634, 26535918]; CYP2A6 [PMID 22530035, 28555106]; DDIT3 [PMID 25568320, 33261869]; DGAT1; DNAJB4 [PMID 27965148]; EPHX1 [PMID 22036727, 24704207]; F3 [PMID 33814512]; FANCB [PMID 23023193]; FN1 [PMID 27477297, 32097614]; FOSL2 [PMID 23023193]; FTH1 [PMID 23699174, 28289076, 28790194]; FTL [PMID 23699174, 28289076]; G6PD [PMID 28790194]; GCLC [PMID 10733945, 11309284, 12234984, 19273602, 20418481, 21402726 and 19 more]; GCLM [PMID 10733945, 11309284, 12234984, 19273602, 22476201, 22546375 and 12 more]; GLO1 [PMID 22917016]; GPT [PMID 30682494]; GPX2 [PMID 22546375].
NFE2L2 controls expression of GPX3 [PMID 23994065]; GPX4 [PMID 32976958, 37507096]; GSR [PMID 26577515, 26686574, 28790194]; GSS [PMID 21059386]; GSTA1 [PMID 25606436, 26498409, 28555106]; GSTP1 [PMID 26577515]; H2AX [PMID 23023193, 27369375]; HAVCR1 [PMID 30291945]; HIF1A [PMID 27286880, 27297870]; HMOX1 [PMID 10473555, 10874044, 17065227, 18048804, 18404528, 19136476 and 72 more]; HRK [PMID 23023193]; HSF1 [PMID 30309986]; HSP90AB1 [PMID 23023193]; HSPA1A [PMID 30309986]; ICAM1 [PMID 19608869, 20116392, 35724838]; IL10 [PMID 22736252]; IL12A [PMID 25680285]; IL12B [PMID 16890772, 25680285]; IL18 [PMID 30835941, 36858639]; IL1B [PMID 23331247, 30835941, 36858639]; IL6 [PMID 19608869, 22493042, 22736252]; KAT2B [PMID 23023193]; KEAP1 [PMID 17925401, 22476201, 22684020, 36058301]; KLK3 [PMID 23023193]; KRT16 [PMID 18629308].
NFE2L2 controls expression of LDHA [PMID 36858639]; LINC-ROR [PMID 32030632]; MAP1LC3B [PMID 32111854]; MCL1 [PMID 33261869]; MICA [PMID 23023193]; MMP1 [PMID 19136476]; NDUFB8 [PMID 24041027]; NFE2L1 [PMID 22476201]; NGF [PMID 23954465]; NLRP3 [PMID 30835941, 36858639]; NQO1 [PMID 20418481, 20600217, 20722399, 21402726, 21464371, 21843634 and 36 more]; NRF1 [PMID 24041027, 35842139]; OSGIN1 [PMID 28807874]; PGD [PMID 28790194]; PIM2 [PMID 23023193]; PLAT [PMID 33451022]; PPARG [PMID 22684020]; PPARGC1A [PMID 24041027, 35842139]; PRAME [PMID 23023193]; PRDX1 [PMID 21402726]; PTPN1 [PMID 22917016]; RBMX [PMID 23023193]; RIPK3 [PMID 30853489]; RUNX1 [PMID 23023193]; SERPINE1 [PMID 27151496].
NFE2L2 controls expression of SESN2 [PMID 24211276, 25637945, 31054940, 31323261]; SLC40A1 [PMID 37507096]; SLC7A11 [PMID 10821856, 12235164, 22667998, 25002527, 28985506, 31597407 and 5 more]; SLC7A6 [PMID 23023193]; SMAD7 [PMID 32097614]; SMPD1 [PMID 25762726]; SNAI1 [PMID 35124418]; SOD1 [PMID 22546375, 23994065, 25946486]; SOD2 [PMID 26577515, 26686574, 36058301]; SPP1 [PMID 27562236]; SQSTM1 [PMID 20452972, 27393035, 28125038, 31781319, 32111854, 32284348 and 1 more]; SREBF1; SRXN1 [PMID 15448164, 15590625, 19608619, 20460467, 21775727, 22476201 and 5 more]; STAT6 [PMID 35092341]; TERT [PMID 30851366]; TFAM [PMID 35842139]; TGFB1 [PMID 22493042, 32097614]; TNF [PMID 22493042, 22736252, 23331247]; TP53 [PMID 22546375, 27982581, 36990132]; TSC22D3 [PMID 23023193]; TWIST2 [PMID 35124418]; TXNRD1 [PMID 12506115, 17234762, 19710929, 20460467, 21402726, 22036727 and 4 more]; UBC [PMID 30186748]; UQCRC1 [PMID 24041027]; VCAM1 [PMID 19608869].
NFE2L2 controls expression of VEGFA [PMID 22736252]; VIM [PMID 32097614].
NFE2L2 controls production of glutathione [PMID 11287661, 19608619, 20124447, 22546375, 24211276, 27633142 and 2 more]; reactive oxygen species [PMID 21327864, 21753779, 22192953, 22546375, 23954465, 23994065 and 1 more]; tanespimycin [PMID 21843634, 28790194].
NFE2L2 has its expression controlled by AGT [PMID 27983965]; AHR [PMID 25680693, 30291945]; ALB [PMID 33841860]; ARL6IP5 [PMID 28428137]; BRCA1 [PMID 21507987]; BRD4 [PMID 24763052]; CASC9 [PMID 35913601]; CAT [PMID 24866057]; CDKN1A [PMID 26687534, 28757460, 29486183]; DDIT3 [PMID 25568320]; FOXO3 [PMID 33146789]; GOSR1 [PMID 31066958]; HMOX1 [PMID 20519851]; HRAS; IFNG [PMID 30768972]; INS [PMID 33476690]; ITPR1 [PMID 33408296]; KEAP1 [PMID 22476201, 23589329]; MAP1LC3B [PMID 38000454]; MAPK1 [PMID 30513525]; MAPK3 [PMID 31066958]; MIR155 [PMID 28688901]; MIR27B [PMID 33496827]; NFE2L1 [PMID 32188015]; NOG [PMID 27188386].
NFE2L2 has its expression controlled by NR1I2 [PMID 30291945]; POR [PMID 34021431]; PPARG [PMID 34699766]; PPARGC1A [PMID 37497868]; RELA [PMID 11940647, 21734707, 22581777, 22789539, 23077289, 24298019 and 7 more]; RIPK3 [PMID 34474091]; S100B; SESN2 [PMID 31054940]; SIRT1 [PMID 30835941, 37436358]; SQSTM1 [PMID 23589329, 27393035, 31781319]; TF [PMID 33476690]; TNF [PMID 35724838]; TNFAIP3 [PMID 35724838]; TXNRD1 [PMID 35092341]; VDR [PMID 31472180].
NFE2L2 has its state changed by AKR1C3 [PMID 21910479, 24866057, 29486183]; AKR7A2 [PMID 21910479, 24866057, 29486183]; ALB [PMID 11961005, 24866057, 29486183]; ALOX5 [PMID 10698703, 24866057, 29486183]; AOC3 [PMID 16081681, 24866057, 29486183]; APP [PMID 12192006, 24276282, 24866057, 29486183]; AQP7 [PMID 11972053, 18550526]; AQP9 [PMID 11972053, 18550526, 19341753]; AS3MT [PMID 18417180, 18550526, 21447609, 24632381, 25194983, 28537708 and 1 more]; ATP7A [PMID 24866057, 29058724, 29486183]; BRCA1 [PMID 9887101, 15282312, 15367669, 15572695, 15601839, 16790436 and 8 more]; BRD4 [PMID 24763052]; CAT [PMID 7491977, 9825118, 11297530, 11641398, 18930813, 19231354 and 9 more]; COX5A [PMID 24632381, 29751399]; CSF2 [PMID 24866057, 29486183, 37871686]; CTSL [PMID 18550526, 23968587]; CXCL8 [PMID 21507987, 28238931]; CXCR1 [PMID 24632381, 29751399]; CYP1A1 [PMID 24866057, 25061110, 29486183]; CYP1A2 [PMID 24866057, 25061110, 29486183]; CYP2C9 [PMID 24866057, 25061110, 29486183]; CYP2D6 [PMID 21402134, 23290930, 24866057, 25061110, 29486183]; CYP2E1 [PMID 15051535, 23290930, 24866057, 25061110, 29486183, 31501917 and 1 more]; CYP3A4 [PMID 21402134, 23290930, 24866057, 25061110, 29486183]; CYP3A5 [PMID 21402134, 23290930].
NFE2L2 has its state changed by CYP4A11 [PMID 24866057, 25061110, 29486183]; DCXR [PMID 24866057, 28595002, 29486183]; EGF; GCLC [PMID 15521073, 18556457, 24632381, 29751399]; GPX1 [PMID 8824885, 24866057, 29486183]; GSTO1 [PMID 12928150, 16930657, 18417180, 18550526]; GSTT1 [PMID 24632381, 27084675]; HRAS [PMID 14971653, 30715550]; HSPA1A [PMID 21507987, 31730894]; HTN3 [PMID 18975018, 24866057, 29486183]; IAPP [PMID 23793354, 24866057, 29486183]; IFNG [PMID 24518246, 24866057, 29486183]; IGF1 [PMID 22843358, 24866057, 29486183]; IL13 [PMID 24518246, 24866057, 29486183]; IL1B [PMID 10802230, 24866057, 29486183]; INS [PMID 22031853, 24866057, 29486183]; KEAP1 [PMID 15282312, 15367669, 32284348]; LPAR1 [PMID 25398768]; MPO [PMID 1666626, 23290930]; NQO1 [PMID 9343371, 15044633, 24866057, 29486183]; NR3C2 [PMID 24632381, 29751399]; PNP [PMID 12928150, 18550526, 19248796]; POR [PMID 20561902, 21215309, 24866057, 25061110, 27558805, 29058724 and 1 more]; PRDX1 [PMID 24866057, 29486183]; PRKCD [PMID 12198130, 12700136, 22302998, 22558124, 23645672, 24866057 and 16 more].
NFE2L2 has its state changed by PRNP [PMID 17112476, 24866057, 29486183]; SIRT6 [PMID 24866057, 29486183, 31216030, 36356655]; SLC22A6 [PMID 11909699, 12388633]; SLC22A9 [PMID 11909699, 12388633]; SLC39A8 [PMID 15521073, 18556457]; SLC45A4 [PMID 24866057, 29058724, 29486183]; SLCO1B1 [PMID 16479312, 18550526]; SNCA [PMID 24866057, 29486183]; SOD1 [PMID 8824885, 24866057, 29486183]; SOD2 [PMID 10464329, 11297530, 12538496, 16162655, 16910777, 18930813 and 6 more]; SP1 [PMID 15521073, 18556457]; SQSTM1 [PMID 9887101, 15282312, 15367669, 15572695, 15601839, 16790436 and 8 more]; TNF [PMID 7534305, 9374527, 10802230, 12723939, 19608869, 20978231 and 2 more]; TXN [PMID 24632381, 29751399]; VEGFA [PMID 24866057, 29486183, 31162603].
NFE2L2 is affected by (+)-catechin [PMID 16799064]; (+)-epicatechin-3-O-gallate [PMID 29061316]; (+)-pilocarpine [PMID 32234387]; (+)-schisandrin B [PMID 25946486]; (+)-taxifolin [PMID 16799064]; (+)-trans-(S)-allethrin [PMID 35511042]; (-)-epigallocatechin 3-gallate [PMID 16799064, 25585349, 29061316, 29572906, 35218280]; (-)-trans-epsilon-viniferin [PMID 12818727]; (R,R,R)-alpha-tocopherol [PMID 26270818, 36058301]; (S)-colchicine [PMID 20448266, 33617922]; (S)-duloxetine hydrochloride [PMID 29134401]; (S)-naringenin [PMID 24561720, 31254498, 33007396]; (S)-ropivacaine [PMID 36858639]; (Z)-ligustilide [PMID 30243965]; 1,1,1-Trichloro-2-(o-chlorophenyl)-2-(p-chlorophenyl)ethane [PMID 26647222]; 1,2-dichloroethylene [PMID 9344893, 9458004, 9671540, 15205388, 20127315, 32199159]; 1,2-naphthoquinone [PMID 26862668]; 1,3-dichloropropan-2-ol; 1,4,7-triazonane [PMID 32869927]; 1,4-benzoquinone [PMID 21059386, 26862668, 28645578]; 1,4-naphthoquinone [PMID 26862668]; 1,4-phenylenediamine [PMID 19033392, 31967339]; 1-chloro-2,4-dinitrobenzene [PMID 18785192, 19033392, 19427879, 26022718, 27492222, 31967339 and 1 more]; 1-fluoro-2,4-dinitrobenzene [PMID 19427879, 26022718]; 1-naphthyl isothiocyanate [PMID 27344345].
NFE2L2 is affected by 1-nitropyrene [PMID 28633978]; 15-deoxy-delta(12,14)-prostaglandin J2 [PMID 15187150, 21728338]; 17beta-estradiol [PMID 22837389, 23027624, 23492819, 23583297, 24894866, 25130429 and 1 more]; 1H-indol-5-amine [PMID 26862668]; 2''-galloylhyperin [PMID 28213291]; 2,2',4,4',5,5'-hexachlorobiphenyl [PMID 21782008, 27589886]; 2,2',4,4'-Tetrabromodiphenyl ether [PMID 31173147]; 2,2',4,4'-tetrachlorobiphenyl [PMID 21782008]; 2,2',5,5'-tetrachlorobiphenyl [PMID 21782008]; 2,2-Bis(bromomethyl)propane-1,3-diol [PMID 22019925]; 2,3',4,4',5-Pentachlorobiphenyl [PMID 21782008]; 2,3,7,8-tetrachlorodibenzodioxine [PMID 15034205, 15667827, 15790560, 16054898, 16214954, 16267337 and 36 more]; 2,4-dibromophenyl 2,4,6-tribromophenyl ether [PMID 19672399]; 2,4-dinitrobenzenesulfonic acid [PMID 19427879]; 2,4-dinitrobromobenzene [PMID 26022718]; 2,4-dinitroiodobenzene [PMID 19427879]; 2-(2-amino-3-methoxyphenyl)chromen-4-one [PMID 12446695, 17433488, 21840424, 21971136, 22056766, 23535287 and 7 more]; 2-amino-3-hydroxypyridine [PMID 31967339]; 2-aminoethoxydiphenylborane [PMID 33408296]; 2-hydroxyethyl methacrylate [PMID 30497689]; 2-methylcholine [PMID 21179406]; 2-tert-butylhydroquinone [PMID 12446695, 15870285, 16092930, 17676812, 18417180, 18512965 and 39 more]; 3,3',4,4',5-pentachlorobiphenyl [PMID 23196670, 24378064, 26770886, 30768972, 33096110, 37080397]; 3,3',5,5'-tetrabromobisphenol A [PMID 25576683]; 3,3',5-triiodo-L-thyronine [PMID 33476690].
NFE2L2 is affected by 3,3'-diindolylmethane [PMID 23583297]; 3,6-diaminoacridine [PMID 30818834]; 3-Nitrofluoranthene [PMID 28633978]; 3-isobutyl-1-methyl-7H-xanthine [PMID 33476690]; 3-methoxycatechol [PMID 26862668]; 3-methylcatechol [PMID 26862668]; 3-methylcholanthrene [PMID 20348232]; 3-phenoxybenzoic acid [PMID 26647222]; 4,4'-sulfonyldiphenol [PMID 36565802]; 4-(4-nitrophenylazo)aniline [PMID 31967339]; 4-Ethyl-1,2-benzenediol [PMID 26862668]; 4-hydroxyestrone [PMID 25231996]; 4-hydroxynon-2-enal [PMID 29108775, 30849339]; 4-hydroxyphenyl retinamide [PMID 25246272]; 4-methylcatechol [PMID 26862668]; 5-(2-chloroethyl)-4-methylthiazole [PMID 16054987, 16330492, 26599973]; 5-aza-2'-deoxycytidine [PMID 26409248]; 5-fluorouracil [PMID 34151400]; 5-methoxy-N,N-diisopropyltryptamine [PMID 26599973]; 5-methyltryptamine [PMID 26599973]; 6-chloro-2,3,4,9-tetrahydro-1H-carbazole-1-carboxamide [PMID 37436358]; 7,8-dihydroxycoumarin [PMID 30738023]; 9,10-phenanthroquinone [PMID 29108775]; 9-cis-retinoic acid [PMID 31875996]; AL 8810 [PMID 33486071].
NFE2L2 is affected by ATP [PMID 34217685]; Altertoxin II [PMID 27178040, 35405071]; Aroclor 1254 [PMID 17851650, 25270620]; Arsenic [PMID 23000044, 29247444, 32188015, 32525701, 33434570, 35490796 and 1 more]; Arsenic Trioxide [PMID 19350554, 22155346, 22488045, 22684020, 24157283, 24634002 and 18 more]; Aurin [PMID 19255438]; BAPTA [PMID 21443188]; Bardoxolone methyl [PMID 21289052, 21723306, 24530882, 25246272, 27358234, 35724838 and 1 more]; Bisphenol B [PMID 30582956]; Bromochloroacetonitrile [PMID 35842135]; Brusatol [PMID 21205897, 27639429, 29274434, 32682831, 33465425]; Butylparaben [PMID 25448277]; CH-223191 [PMID 35123993, 35405071, 35412187, 36646296]; Carnosol [PMID 20116392]; Chalcone analog [PMID 31299238]; Chloroacetonitrile [PMID 35842135]; Copper [PMID 21643505, 30911355]; Cynaropicrin [PMID 25680693]; DDE [PMID 25263748, 26647222, 27589886]; DDT [PMID 26647222, 31521043]; Dendrobine [PMID 36058301]; Di-n-octyl phthalate [PMID 34822940]; Diallyl sulfide [PMID 7956723, 9877205, 12060674, 12086689, 15974642, 17034788 and 5 more]; Dibromoacetonitrile [PMID 35842135]; Dichloroacetonitrile [PMID 35842135].
NFE2L2 is affected by Dipropyl sulfide [PMID 18339364]; Dithiothreitol [PMID 24489685]; EPZ015666 [PMID 31885778]; Eicosapentaenoic Acid [PMID 16978661, 24157545]; FREE Fe [PMID 21643505, 26419736]; Fusaric acid [PMID 30582969]; GW 9662 [PMID 21333731]; Gastrodin [PMID 26634892]; Gingerenone A [PMID 36135333]; Glucose [PMID 20103708, 21333731, 21818840, 23767859, 23770986, 28400208 and 10 more]; Glyphosate [PMID 31677563, 33797725, 34748853, 35388968, 36584959, 36625791]; Gold [PMID 21643505, 36057382]; Iron [PMID 21643505, 26419736]; KT 5823 [PMID 27774770]; L-ascorbic acid [PMID 17512695, 21199573, 22008531, 23027624, 23492819, 25130429 and 3 more]; L-glutamic acid [PMID 33617922]; LY294002 [PMID 19073151, 19781563, 21840424, 22019695, 23535287, 23994249 and 14 more]; Licochalcone A [PMID 26100226]; Lithium [PMID 26074776]; Lucidone [PMID 22484158, 23712098]; MeIQx [PMID 20307560]; Mercury [PMID 21643505, 30359721]; Monobutylphthalate [PMID 30965081]; N(alpha)-methyl-L-tryptophan [PMID 22595364, 31054353]; N,N-diisopropyltryptamine [PMID 26599973].
NFE2L2 is affected by N,N-dimethylformamide [PMID 31875996]; N-acetyl-L-cysteine [PMID 11909699, 16631525, 16806455, 16959797, 17959236, 17979524 and 38 more]; N-benzyloxycarbonyl-L-leucyl-L-leucyl-L-leucinal [PMID 12441344, 12446695, 14510636, 15322212, 18512965, 18550526 and 16 more]; N-methyl-4-phenylpyridinium [PMID 30965670]; N-methylnicotinate [PMID 24015256, 29959986, 33148531]; N-nitrosodimethylamine [PMID 24561005]; Notopterol [PMID 32198085]; Ophiopogonin D [PMID 35905946]; PP2 [PMID 33148531]; PhIP [PMID 20307560]; Phenyl glycidyl ether [PMID 21751775]; Resveratrol [PMID 16322078, 16948474, 18616940, 20060927, 20418481, 20486211 and 27 more]; Rosiglitazone [PMID 21333731, 24374061, 25596134, 33476690, 34699766]; Rosmarinic Acid [PMID 31610155, 33476690]; S-Adenosyl-L-methionine [PMID 15763544, 20146260, 35490796]; S-allylcysteine [PMID 32141582]; S-butyl-DL-homocysteine (S,R)-sulfoximine [PMID 20934533, 25341683, 25807370]; SB 203580 [PMID 17433488, 18586083, 22197970, 27454768]; SB-202190 [PMID 25148906]; Selegiline [PMID 28108387]; Selenium [PMID 19244175]; Shikonin [PMID 28941798]; Silver [PMID 21643505, 22036727, 23872425, 24126012, 28109747]; Siomycin A [PMID 27517622]; Sulfur [PMID 35564597].